# CFAP97
Organism: Homo sapiens
Identifier: Q9P2B7
Protein name: Cilia- and flagella-associated protein 97

Regulation collected from pathway and interaction resources:
AR (Androgen receptor) regulates transcription of CFAP97 [HTRIdb; PMID 20610535]
FOXP3 (Forkhead box protein P3) regulates transcription of CFAP97 [HTRIdb; PMID 20554955]

Intercellular roles and location: intracellular